(5Z,8Z,11Z,14Z,17Z)-eicosapentaenoate(in) + ATP + H2O = (5Z,8Z,11Z,14Z,17Z)-eicosapentaenoate(out) + ADP + phosphate + H(+)
Rhea reaction RHEA:67708

Left side:
- (5Z,8Z,11Z,14Z,17Z)-eicosapentaenoate [all-cis-5,8,11,14,17-icosapentaenoate] (inside): CHEBI:58562; formula C20H29O2, charge -1; SMILES CC/C=C\C/C=C\C/C=C\C/C=C\C/C=C\CCCC(=O)[O-]
- ATP [ATP(4−)]: CHEBI:30616; formula C10H12N5O13P3, charge -4; SMILES Nc1ncnc2c1ncn2[C@@H]1O[C@H](COP(=O)([O-])OP(=O)([O-])OP(=O)([O-])[O-])[C@@H](O)[C@H]1O
- H2O [water]: CHEBI:15377; formula H2O, charge 0; SMILES O
Right side:
- (5Z,8Z,11Z,14Z,17Z)-eicosapentaenoate [all-cis-5,8,11,14,17-icosapentaenoate] (outside): CHEBI:58562; formula C20H29O2, charge -1; SMILES CC/C=C\C/C=C\C/C=C\C/C=C\C/C=C\CCCC(=O)[O-]
- ADP [ADP(3−)]: CHEBI:456216; formula C10H12N5O10P2, charge -3; SMILES Nc1ncnc2c1ncn2[C@@H]1O[C@H](COP(=O)([O-])OP(=O)([O-])[O-])[C@@H](O)[C@H]1O
- phosphate [hydrogenphosphate]: CHEBI:43474; formula HO4P, charge -2; SMILES O=P([O-])([O-])O
- H(+) [hydron]: CHEBI:15378; formula H, charge 1; SMILES [H+]
Reaction SMILES (left to right): CC/C=C\C/C=C\C/C=C\C/C=C\C/C=C\CCCC(=O)[O-].NC1=NC=NC2=C1N=CN2[C@@H]1O[C@H](COP(=O)([O-])OP(=O)([O-])OP(=O)([O-])[O-])[C@@H](O)[C@H]1O.[H]O[H]>>CC/C=C\C/C=C\C/C=C\C/C=C\C/C=C\CCCC(=O)[O-].NC1=NC=NC2=C1N=CN2[C@@H]1O[C@H](COP(=O)([O-])OP(=O)([O-])[O-])[C@@H](O)[C@H]1O.O=P([O-])([O-])O.[H+]
Status: approved, transport across a membrane, chemically balanced.
Specific form of: a long-chain fatty acid(in) + ATP + H2O = a long-chain fatty acid(out) + ADP + phosphate + H(+) (RHEA:67684)

Enzymes curated in Swiss-Prot (3 proteins, 3 organisms):
- Homo sapiens (Human): ABCD3, ATP-binding cassette sub-family D member 3 (P28288; physiological direction left-to-right; curator inference; PMID:24333844, PMID:29397936)
- Mus musculus (Mouse): Abcd3, ATP-binding cassette sub-family D member 3 (P55096; physiological direction left-to-right; by similarity)
- Rattus norvegicus (Rat): Abcd3, ATP-binding cassette sub-family D member 3 (P16970; physiological direction left-to-right; by similarity)

Literature: PMID:24333844
